varespladib methyl
Daboia russelii, Comparative Toxicogenomics Database, MeSH C545088

Effects on cell and tissue processes:
- varespladib methyl results in decreased phospholipase A2 activity (PMID 27571102)
